Caption: (a) Native and toxic conformations of α-syn. Alpha-synuclein is able to transform into multiple different conformations, including monomers (predominant in a α-helical confirmation), tetramers, higher-level oligomers (soluble conformations), and fibrils (highly ordered insoluble conformations characterized by β-sheet conformation). Alpha-synuclein exists in a native conformation as monomers as well in a dynamic equilibrium with tetramers. The tetramer, less likely to form aggregate, must be first disrupted into monomer to further misfold. Toxic oligomers were also reported as being “on-pathway” or “off-pathway” to amyloid fibril formation. Many factors, such as the posttranscriptional modification and SNCA mutations in A53T and E46K promote to form pathological oligomers, presently considered to be the most toxic structure of α-syn, which is further folded to form amyloid fibril (rich in β-sheet structure), the accumulation of which leads to the formation of intracellular inclusions called Lewy Body. (b) Established interactions between α-syn and cellular components. The misfolded α-syn can be degraded by UPS and ALP. Certain oligomeric species present toxicity via interactions with cellular components by mechanisms that include: (1) alteration of cytoskeletal integrity; (2) membrane disruption and pore formation; (3) nuclear dysfunction; (4) inhibition of vesicle docking; (5) UPS dysfunction; (6) ALP impairment; (7) reduction of mitochondrial activity; and (8) chronic ER stress. UPS, ubiquitin-proteasomal system; ALP, autophagy-lysosomal pathway; ER, endoplasmic reticulum.
Paper: New Perspectives on Roles of Alpha-Synuclein in Parkinson’s Disease. Guoxin Zhang, et al. Front Aging Neurosci. 2018;10:370. PMC6261981, F1
Pathway figure: Native and toxic conformations of Alpha-syn
